CDP-diacylglycerol biosynthesis in Staphylococcus saprophyticus subsp. saprophyticus (strain ATCC 15305 / DSM 20229 / NCIMB 8711 / NCTC 7292 / S-41)

Class: Phospholipid metabolism

Sub-pathway: CDP-diacylglycerol from sn-glycerol 3-phosphate
Step 3 of 3: Phosphatidate cytidylyltransferase, gene cdsA (SSP1507), UniProt Q49X46, EC 2.7.7.41
  a 1,2-diacyl-sn-glycero-3-phosphate + CTP + H(+) => a CDP-1,2-diacyl-sn-glycerol + diphosphate [RHEA:16229]
  Location: Cell membrane; Multi-pass membrane protein
  Function: Transferase that catalyzes the synthesis of a CDP-diacylglycerol (CDP-DAG), the activated form of a phosphatidate.
  Evidence for the pathway: by similarity
